Organism: Homo sapiens

Regulation collected from pathway and interaction resources:
1. GLI1 (Transcription activator GLI1) represses transcription of [this gene product] [TFactS; PMID 19095649]
2. Binding partners, no direction known: DAB2 [Cui2007, Wang]; ITGB4 [CancerCellMap, Cui2007, HPRD, NetPath, Wang; PMID 12110680, 14512419]

Intercellular roles and location: ecm, extracellular, intracellular, ion channel regulator, plasma membrane, secreted, transmembrane
NetPath pathways: Alpha6 Beta4 Integrin

Target: CLCA1
Identifier: A8K7I4
Protein name: Calcium-activated chloride channel regulator 1